# METTL16
Organism: Homo sapiens
Identifier: Q86W50
Protein name: RNA N(6)-adenosine-methyltransferase METTL16

Regulation collected from pathway and interaction resources:
ATM (Serine-protein kinase ATM) acts on METTL16 [SPIKE; PMID 17525332]
ATR (Serine/threonine-protein kinase ATR) acts on METTL16 [SPIKE; PMID 18077418]
E2F4 (Transcription factor E2F4) regulates transcription of METTL16 [HTRIdb; PMID 17531812]
FOXP3 (Forkhead box protein P3) regulates transcription of METTL16 [HTRIdb; PMID 20554955]

Intercellular roles and location: intracellular